A biochemical reaction

## Equation
Ethanolamine + H2O + Oxygen <=> Glycolaldehyde + Ammonia + Hydrogen peroxide

## Compounds
* H2O (C00001, H2O)
* Oxygen (C00007, O2)
* Ammonia (C00014, NH3)
* Hydrogen peroxide (C00027, H2O2)
* Ethanolamine (C00189, C2H7NO)
* Glycolaldehyde (C00266, C2H4O2)

## Substrate-product pairs
* Ethanolamine / Glycolaldehyde (RC00062)
* Oxygen / Hydrogen peroxide (RC02755)

This reaction is ethanolamine:oxygen oxidoreductase (deaminating).
KEGG reaction R01469

## Enzymes
* ethanolamine oxidase (EC 1.4.3.8)

## Cross-references
* RHEA: 18584
